hsa-miR-450b-5p
Mus musculus, miRTarBase

Content: experimentally tested microRNA to target interactions; genes are those of the organism named

Weak evidence from HITS-CLIP聽, PMID 24038734 (1):
P2ry1
